Pathway figure: Resveratrol (RES) has potential benefits as an antioxidant and a modulator of the dimethylaminohydrolase (DDAH)/asymmetric dimethylarginine (ADMA) pathway
Paper: Pharmacological Foundation and Novel Insights of Resveratrol in Cardiovascular System: A Review. Ruchi Tiwari, et al. Curr Cardiol Rev. 2025 May 14;22(1). PMC12951065, F2
Possible Homo sapiens genes, matched automatically to the figure's text: DECR1, ICMT, PRMT2, CARM1, PRMT1, PRMT3, PRMT5, PRMT6, PRMT7, PRMT8, PRMT9, DDAH2, DDAH1, NOS3, ENO4

Caption: Resveratrol (RES) has potential benefits as an antioxidant and a modulator of the dimethylaminohydrolase (DDAH)/asymmetric dimethylarginine (ADMA) pathway. Oxidative stress negatively impacts nitric oxide (NO) bioavailability, which is crucial for vascular health. Cardiovascular diseases (CVDs) can lead to increased ADMA levels due to DDAH inhibition, triggering NADPH oxidase activity and contributing to oxidative stress. This process can cause endothelial nitric oxide synthase (eNOS) uncoupling, reducing NO production, a consequence linked to both ADMA and peroxynitrite accumulation. RES may help counteract these effects by enhancing DDAH activity and functioning as an antioxidant through radical scavenging and activation of antioxidant defence mechanisms. Key components involved in this pathway include ADMA, symmetric dimethylarginine (SDMA), eNOS, protein methyltransferase (PRMT), reactive oxygen species (ROS), and DDAH
